Pathway diagram of key drought-responsive metabolites from two cherry rootstocks
Metabolomics and Transcriptomics Analyses of Two Contrasting Cherry Rootstocks in Response to Drought Stress. Tian Wan, et al. Biology (Basel). 2021 Mar;10(3):201. PMC8001747, F5

The pathway diagram of key drought-responsive metabolites from two cherry rootstocks. Solid arrows indicate direct reactions between metabolites. Dashed arrows indicate indirect reactions between metabolites. CCL and CSL represent control and drought treatment samples of CDR-1. GCL and GSL represent control and drought treatment samples of Gisela 5. Because the relative content of substances was detected by nontarget GC-MS, there are no units.
